Procaterol
Didelphis virginiana, Comparative Toxicogenomics Database, MeSH D017265

Interactions in context:
- Procaterol binds to and results in increased activity of ADRB2 protein (PMID 12606629)
